Possible Homo sapiens genes, matched automatically to the figure's text: EGFR, JAK2, JAK1, JAK3, TYK2, TK2, STAT3, STAT1, STAT2, STAT4, STAT5A, STAT6, IRF9

Caption: Overview of the JAK/STAT signalling pathway. Upon extracellular ligand binding to their cognate receptors, auto- and/or trans-phosphorylation of JAKs and receptor tyrosine residues occurs, acting as docking sites for STAT proteins. JAK activation leads to the phosphorylation, dimerisation and activation of STAT proteins. Dimerised STATs then translocate into the nucleus and regulate gene transcription by binding to ISRE or GAS elements. Detailed descriptions are outlined in the text. IL, interleukin; IFN, interferon; IFNAR, IFN-α receptor; IFNGR, INF-γ receptor; IFNLR, IFN-λ receptor; EGF, epidermal growth factor; EGFR, EGF receptor; GM-CSF, granulocyte macrophage colony stimulating factor; S1P, sphingosine-1-phosphate; S1PR1, sphingosine-1-phosphate receptor 1; SFKs, Src family kinases; IRF9, interferon regulatory factor 9; ISGF3, interferon stimulated gene factor 3; ISRE, interferon stimulated response element; GAS, gamma interferon activation site. Figure created using BioRENDER.com.
Paper: Manipulation of JAK/STAT Signalling by High-Risk HPVs: Potential Therapeutic Targets for HPV-Associated Malignancies. Ethan L. Morgan, et al. Viruses. 2020 Sep;12(9):977. PMC7552066, Figure 4
Pathway figure: JAK/STAT signalling pathway
